SynGO synapse annotation of Drd2
GO-CAM causal activity model. Organism: Mus musculus.
Rationale: "To isolate axon-terminal D2 autoreceptor effects on DA release and uptake, we have used electrochemical recordings of evoked DA overflow in striatal slice preparations. Comparison of WT with D2-/- mice (Jung et al., 1999) revealed that the absence of D2 autoreceptor activity alters the kinetics of DA signaling via effects on both release and uptake.". Experimental description: "We used mice lacking the D2 receptor (D2-/-) and their WT littermates "

Annotated activities:
1. activity of Drd2 [knockout, pharmacological assay, voltammetry: PMID 12223553]
   part of: regulation of neurotransmitter uptake (occurs in dopaminergic synapse (part of striatum)) [PMID 12223553]

Gene products: Drd2